Participants:
- a 3-demethylubiquinone: POLYMER:19654; formula C8H7O4(C5H8)n, charge (-1)(0)n; polymer of CHEBI:231825
- S-adenosyl-L-methionine [S-adenosyl-L-methionine zwitterion]: CHEBI:59789; formula C15H23N6O5S, charge 1; SMILES C[S+](CC[C@H]([NH3+])C(=O)[O-])C[C@H]1O[C@@H](n2cnc3c(N)ncnc32)[C@H](O)[C@@H]1O
- a ubiquinone: POLYMER:9565; formula C9H10O4(C5H8)n, charge (0)(0)n; polymer of CHEBI:16389
- S-adenosyl-L-homocysteine [S-adenosyl-L-homocysteine zwitterion]: CHEBI:57856; formula C14H20N6O5S, charge 0; SMILES Nc1ncnc2c1ncn2[C@@H]1O[C@H](CSCC[C@H]([NH3+])C(=O)[O-])[C@@H](O)[C@H]1O
Status: approved, chemically balanced.

Enzymes curated in Swiss-Prot (9 proteins, 9 organisms):
- Arabidopsis thaliana (Mouse-ear cress): COQ3, Ubiquinone biosynthesis O-methyltransferase, mitochondrial (O49354; by sequence model)
- Bos taurus (Bovine): COQ3, Ubiquinone biosynthesis O-methyltransferase, mitochondrial (Q3T131; by sequence model)
- Candida albicans (Yeast): COQ3, Ubiquinone biosynthesis O-methyltransferase, mitochondrial (O93995; by sequence model)
- Dictyostelium discoideum (Social amoeba): coq3, Ubiquinone biosynthesis O-methyltransferase, mitochondrial (Q54XD0; by sequence model)
- Homo sapiens (Human): COQ3, Ubiquinone biosynthesis O-methyltransferase, mitochondrial (Q9NZJ6; curator inference; PMID:38425362)
- Mus musculus (Mouse): Coq3, Ubiquinone biosynthesis O-methyltransferase, mitochondrial (Q8BMS4; by sequence model)
- Rattus norvegicus (Rat): Coq3, Ubiquinone biosynthesis O-methyltransferase, mitochondrial (Q63159; by sequence model)
- Saccharomyces cerevisiae (strain ATCC 204508 / S288c) (Baker's yeast): COQ3, Ubiquinone biosynthesis O-methyltransferase, mitochondrial (P27680; by sequence model)
- Schizosaccharomyces pombe (strain 972 / ATCC 24843) (Fission yeast): coq3, Ubiquinone biosynthesis O-methyltransferase, mitochondrial (O74421; by sequence model)

Literature: PMID:38425362

These participants make up RHEA:81215: a 3-demethylubiquinone + S-adenosyl-L-methionine = a ubiquinone + S-adenosyl-L-homocysteine
Gene Ontology function: GO:0120537 3-demethylubiquinone 3-O-methyltransferase activity
